DHX36: innate immunity interactions
Curated in InnateDB. Organism: Homo sapiens.

DHX36 interacts with RICTOR (physical association). coimmunoprecipitation, kidney cell line, PMID 17461779; affinity chromatography technology, PMID 17461779
EZH2 interacts with DHX36 (physical association). anti bait coimmunoprecipitation, epithelial cell, prostate gland, PMID 24457600; affinity chromatography technology, PMID 24457600
TLR1 physically interacts with DHX36 (physical interaction). two hybrid, PMID 16482509